Organism: Homo sapiens
Location: Cell membrane; Multi-pass membrane protein
General function: Involved in G-protein coupled receptor protein signaling pathway
Specific function: Receptor for platelet activating factor, a chemotactic phospholipid mediator that possesses potent inflammatory, smooth- muscle contractile and hypotensive activity. Seems to mediate its action via a G protein that activates a phosphatidylinositol- calcium second messenger system
Domains: 7tm_1 (PF00001)

Associated metabolites:
Calcium

Gene Ontology:
Component: integral to membrane; intrinsic to membrane; membrane part; cell part
Function: platelet activating factor receptor activity; g-protein coupled receptor activity; transmembrane receptor activity; receptor activity; signal transducer activity; molecular transducer activity
Process: response to stimulus; signaling; signaling pathway; cell surface receptor linked signaling pathway; g-protein coupled receptor protein signaling pathway; chemotaxis; response to chemical stimulus

References:
PMID 14702039, PMID 15489334, PMID 10391209, PMID 1656963, PMID 1657923, PMID 1374385, PMID 1322356, PMID 1281995, PMID 8383507, PMID 16709866

Protein: Platelet-activating factor receptor (gene PTAFR, UniProt P25105, HMDBP02510, locus 1p35-p34.3); also called PAF-R, PAFr